(20S)-20-O-(beta-D-glucosyl)-3-hydroxydammarene (cpd38198) in ModelSEED biochemistry

formula C36H62O7, charge 0; SMILES CC(C)=CCC[C@](C)(O[C@@H]1O[C@H](CO)[C@@H](O)[C@H](O)[C@H]1O)[C@H]1CC[C@]2(C)[C@@H]1CC[C@@H]1[C@@]3(C)CC[C@H](O)C(C)(C)[C@@H]3CC[C@]12C; InChIKey JQOUYGJYNQSCQP-UZTNOJNJSA-N

Synonyms: (20S)-20-(beta-D-glucopyranosyloxy)-dammara-24-ene-3beta-ol; (3beta)-3-hydroxydammar-24-en-20-yl beta-D-glucopyranoside; 20-G-DM; 20-O-(beta-D-glucopyranosyl)-DM; 20-O-(beta-D-glucopyranosyl)dammarenediol II; 3,20-dammarenediol 20-O-beta-D-glucopyranoside

ChEBI 142484

Formed in:
- UDP-glucose + Dammarenediol II <=> UDP + H+ + (20S)-20-O-(beta-D-glucosyl)-3-hydroxydammarene (rxn54598)
Consumed in:
- O2 + (20S)-20-O-(beta-D-glucosyl)-3-hydroxydammarene + reduced [NADPH--hemoprotein reductase] <=> H2O + H+ + (20S)-ginsenoside C-K + oxidized [NADPH--hemoprotein reductase] (rxn54671)